HSP90AB4P (Homo sapiens): relations recorded in Comparative Toxicogenomics Database
This database curates links between chemicals and genes. Its gene-to-gene pairs are inferred by rule, often only because both genes are linked to the same chemical, so the cited papers may not show a direct effect.

HSP90AB4P is affected by CGP 52608 [PMID 28238834]; cadmium dichloride [PMID 24527689]; caffeine [PMID 35688186]; ivermectin [PMID 32959892].
HSP90AB4P is in a complex with RORA.